Reaction: UDP-N-acetyl-alpha-D-glucosamine (MNXM1104529) + O-(S-3R-hydroxydecanoylpantetheine-4'-phosphoryl)-L-serine residue (MNXM728729) = a soluble [acyl-carrier protein] (MNXM740695) + UDP-3-O-[(3R)-3-hydroxydecanoyl]-N-acetyl-alpha-D-glucosamine (MNXM819504)
Mass and charge balanced.
Compounds:
- UDP-N-acetyl-alpha-D-glucosamine (MNXM1104529; chebi:57705), C17H25N3O17P2, charge -2, SMILES CC(=O)N[C@H]1[C@@H](OP(=O)([O-])OP(=O)([O-])OC[C@H]2O[C@@H](N3C=CC(=O)NC3=O)[C@H](O)[C@@H]2O)O[C@H](CO)[C@@H](O)[C@@H]1O
- O-(S-3R-hydroxydecanoylpantetheine-4'-phosphoryl)-L-serine residue (MNXM728729; chebi:78466), C24H43N3O10PS*2, charge -1, SMILES [*]N[C@@H](COP(=O)([O-])OCC(C)(C)[C@@H](O)C(=O)NCCC(=O)NCCSC(=O)C[C@H](O)CCCCCCC)C([*])=O
- a soluble [acyl-carrier protein] (MNXM740695; metacycM:ACP), C14H25N3O8PS*2, charge -1, SMILES [*]N[C@@H](COP(=O)([O-])OCC(C)(C)[C@@H](O)C(=O)NCCC(=O)NCCS)C([*])=O
- UDP-3-O-[(3R)-3-hydroxydecanoyl]-N-acetyl-alpha-D-glucosamine (MNXM819504; metacycM:CPD-22407), C27H43N3O19P2, charge -2, SMILES CCCCCCC[C@@H](O)CC(=O)O[C@H]1[C@H](O)[C@@H](CO)O[C@H](OP(=O)([O-])OP(=O)([O-])OC[C@H]2O[C@@H](N3C=CC(=O)NC3=O)[C@H](O)[C@@H]2O)[C@@H]1NC(C)=O

The same reaction in each source database:
- MetaCyc: UDP-N-acetyl-alpha-D-glucosamine + a (3R)-3-hydroxydecanoyl-[acp] => UDP-3-O-[(3R)-3-hydroxydecanoyl]-N-acetyl-alpha-D-glucosamine + a soluble [acyl-carrier protein]

Names: acyl-[acyl-carrier-protein]--UDP-N-acetylglucosamine O-acyltransferase
EC numbers: 2.3.1.129 (acyl-[acyl-carrier-protein]--UDP-N-acetylglucosamine O-acyltransferase)
Source identifiers: MetaCyc RXN-20789
MetaNetX MNXR165087
